SynGO synapse annotation of Nrxn1
GO-CAM causal activity model. Organism: Mus musculus.
Rationale: Neurexin-1beta without an insert in splice site 4 (SS4-) regulates mEPSC frequency in cultured cortical neurons. Fig. 3 shows that this isoform rescues the decrease in mEPSC frequency that occurs in cultured triple neurexin-1/2/3beta KO neurons. Fig. 4 shows that the decrease in mEPSC frequency in absence of all beta-neurexins is correlated with an increase in endocannabinoid signaling that originates in the postsynaptic neurons. This indicates that the abovementioned presynaptic neurexin-1beta rescue of excitatory miniature release may involve a regulation of postsynaptic endocannabinoid signaling.. Experimental description: Neurexin-beta triple floxed mice were generated by homologous recombination targeting the 50 unique exon for each of the three beta-neurexin genes that is not shared with its alpha-neurexin counterparts. 12/10/2017 Pim - Literal: "All neurexin-1β rescue constructs were previously described mouse cDNAs expressed from separate lentiviruses (Aoto et al., 2013)"

Annotated activities:
1. activity of Nrxn1 [cell-based assay, electrophysiology assay, knockout, over expression analysis: PMID 26213384]
   part of: regulation of trans-synaptic signaling by endocannabinoid, modulating synaptic transmission (occurs in neocortex) [PMID 26213384]

Gene products: Nrxn1